How ER stress regulates SIRT1 expression
Endoplasmic Reticulum (ER) Stress Induces Sirtuin 1 (SIRT1) Expression via the PI3K-Akt-GSK3β Signaling Pathway and Promotes Hepatocellular Injury. Tomoaki Koga, et al. J Biol Chem. 2015 Dec 18;290(51):30366-30374. PMC4683260, FIGURE 7

Schematic diagram of how ER stress regulates SIRT1 expression. The up-regulation of SIRT1 expression by ER stress is not through the conventional ER stress pathways but rather through the PI3K-Akt-GSK3β signaling pathway. The ER stress-induced SIRT1 leads to hepatocellular damage.
